# AT3G56930, putative S-acyltransferase (Arabidopsis thaliana)

Lipid-related gene in the LIPID MAPS Proteome Database (LMP011248). Gene ID 824860. UniProt F4J0U7, Q9M1K5.

Synonyms: T8M16.5
Catalytic Activity: Palmitoyl-CoA + [protein]-L-cysteine = [protein]-S-palmitoyl-L-cysteine + CoA.
Similarity: Belongs to the DHHC palmitoyltransferase family.
Similarity: Contains 1 DHHC-type zinc finger.
Similarity: Contains DHHC-type zinc finger.
GO function: protein-cysteine S-palmitoyltransferase activity (IEA); zinc ion binding (IEA)
GO component: integral component of membrane (IEA)
Domains: Zinc finger, DHHC-type, palmitoyltransferase